Organism: Homo sapiens
Type: enzyme
Location: Secreted
General function: Involved in growth factor activity
Specific function: Growth factor active in angiogenesis, vasculogenesis and endothelial cell growth. Induces endothelial cell proliferation, promotes cell migration, inhibits apoptosis and induces permeabilization of blood vessels. Binds to the FLT1/VEGFR1 and KDR/VEGFR2 receptors, heparan sulfate and heparin. NRP1/Neuropilin-1 binds isoforms VEGF-165 and VEGF-145. Isoform VEGF165B binds to KDR but does not activate downstream signaling pathways, does not activate angiogenesis and inhibits tumor growth
Domains: PDGF (PF00341)

Associated metabolites
Heparin; Simvastatin; Atorvastatin; Minocycline (PMID 11875741, 15256478, 16224178); 7-Hydroxygliclazide (PMID 12126787, 14746574, 17046555, 17602961); 8-Hydroxycarvedilol (PMID 11378004, 15071347, 15732037, 15942707); Pyroglutamic acid (PMID 17139284, 17016423, 10592235)

Pathways
Bevacizumab Action Pathway (SMP00420)

Gene Ontology
Component: cell part; membrane
Function: growth factor activity; receptor binding; protein binding; binding

References
PMID 14574404, PMID 15489334, PMID 16916647, PMID 15340161, PMID 19054851, PMID 2479986, PMID 2479987, PMID 1711045, PMID 1791831, PMID 1567395, PMID 9054410, PMID 9878851, PMID 9450968, PMID 10464055, PMID 12124351, PMID 7678805, PMID 2584205, PMID 10067980, PMID 11563986, PMID 11427521, PMID 11731620, PMID 11978667, PMID 15520188, PMID 14764596, PMID 15896327, PMID 9207067, PMID 9336848, PMID 9351807, PMID 9922142, PMID 9634701

Protein: Vascular endothelial growth factor A (gene VEGFA, UniProt P15692, HMDBP02130, locus 6p12); also called VEGF-A, VPF, Vascular permeability factor